AFG1L (Homo sapiens): relations recorded in Comparative Toxicogenomics Database
Pathway Commons computed the links between genes from records about chemicals. Many just mean that two genes share a chemical or a treatment in the cited papers.

AFG1L has its state changed by AQP7 [PMID 11972053, 32406909]; AQP9 [PMID 11972053, 19341753, 32406909]; AS3MT [PMID 28537708, 32406909]; CTSL [PMID 23968587, 32406909]; GSTO1 [PMID 16930657, 32406909]; PNP [PMID 12928150, 19248796, 32406909]; SLCO1B1 [PMID 16479312, 32406909].
AFG1L is affected by (-)-epigallocatechin 3-gallate [PMID 22079256]; N(alpha)-methyl-L-tryptophan [PMID 31054353]; O-methyleugenol [PMID 32234424]; acrylamide [PMID 32763439]; aflatoxin B1 [PMID 22100608, 30157460]; arsenite(3-) [PMID 32406909]; benzo[a]pyrene [PMID 20064835, 27901495, 32234424]; bisphenol A [PMID 31601247]; copper(II) sulfate [PMID 19549813]; disodium selenite [PMID 24383545]; fulvestrant [PMID 31601247]; levonorgestrel [PMID 19074003]; potassium chromate [PMID 22079256]; sunitinib [PMID 31533062]; testosterone undecanoate [PMID 19074003]; urethane [PMID 28818685].
AFG1L is in a complex with G3BP1.